MNXR99706: Fumarylacetoacetase

Reaction: 4-fumarylacetoacetate (MNXM1372023) + H2O (WATER) = H(+) (MNXM1) + acetoacetate (MNXM729595) + fumarate (MNXM737340)
Mass and charge balanced.
Compounds:
- 4-fumarylacetoacetate (MNXM1372023; chebi:18034), C8H6O6, charge -2, SMILES O=C([O-])/C=C/C(=O)CC(=O)CC(=O)[O-]
- H2O (WATER; mnx:WATER), H2O, charge 0, SMILES [H]O[H]
- H(+) (MNXM1; mnx:PROTON), H, charge 1, SMILES [H+]
- acetoacetate (MNXM729595; chebi:13705), C4H5O3, charge -1, SMILES CC(=O)CC(=O)[O-]
- fumarate (MNXM737340; chebi:29806), C4H2O4, charge -2, SMILES O=C([O-])/C=C/C(=O)[O-]
EC numbers: 3.7.1.2 (fumarylacetoacetase)

The same reaction in each source database:
- BiGG FUMAC (Fumarylacetoacetase): Acetoacetate + Fumarate + H+ = H2O H2O + 4 Fumarylacetoacetate C8H6O6
- KEGG R01364 (4-fumarylacetoacetate fumarylhydrolase): Acetoacetate + Fumarate <=> 4-Fumarylacetoacetate + H2O
- MetaCyc FUMARYLACETOACETASE-RXN: 4-fumaryl-acetoacetate + H2O => fumarate + acetoacetate + H+
- Rhea 10244: 4-fumarylacetoacetate + H2O = acetoacetate + fumarate + H(+)
- ModelSEED rxn00993 (4-fumarylacetoacetate fumarylhydrolase; 4-Fumarylacetoacetate fumarylhydrola; Fumarylacetoacetase; R01364; beta-diketonase; fumarylacetoacetate hydrolase): H+ + Fumarate + Acetoacetate = H2O + Fumarylacetoacetate
- ModelSEED rxn33228 (Fumarylacetoacetase; 4-Fumarylacetoacetate fumarylhydrola; 4-fumarylacetoacetate fumarylhydrolase; beta-diketonase; fumarylacetoacetate hydrolase; rxn301_m): H2O + Fumarylacetoacetate = H+ + Fumarate + Acetoacetate
- ModelSEED rxn33239 (Fumarylacetoacetase; 4-Fumarylacetoacetate fumarylhydrola; 4-fumarylacetoacetate fumarylhydrolase; beta-diketonase; fumarylacetoacetate hydrolase; rxn301_v): H2O + Fumarylacetoacetate = H+ + Fumarate + Acetoacetate
- ModelSEED rxn38105 (FUMARYLACETOACETASE-RXN.d; 4-Fumarylacetoacetate fumarylhydrola; 4-fumarylacetoacetate fumarylhydrolase; Fumarylacetoacetase; beta-diketonase; fumarylacetoacetate hydrolase): H2O + Fumarylacetoacetate = H+ + Fumarate + Acetoacetate
- ModelSEED rxn38106 (FUMARYLACETOACETASE-RXN.n; 4-Fumarylacetoacetate fumarylhydrola; 4-fumarylacetoacetate fumarylhydrolase; Fumarylacetoacetase; beta-diketonase; fumarylacetoacetate hydrolase): H2O + Fumarylacetoacetate = H+ + Fumarate + Acetoacetate
- VMH FUMAC: Water + 4-fumarylacetoacetate(2-) => h + Acetoacetate + Fumarate
